LEPR (Homo sapiens): relations recorded in Comparative Toxicogenomics Database
Pathway Commons computed the links between genes from records about chemicals. Many just mean that two genes share a chemical or a treatment in the cited papers.

LEPR catalyses a step that precedes the step catalysed by AGT [PMID 19849856, 28235592]; AKR1C2 [PMID 11158055, 19849856]; AKR1C3 [PMID 19010312, 19849856, 20036328, 25463305]; AKR1C4 [PMID 11158055, 19849856]; AKR1D1 [PMID 18624455, 19849856]; CGA [PMID 18401014, 19228890, 19603415, 19849856, 20610540, 25016925 and 3 more]; CXCL8 [PMID 15780010, 19849856]; FSHB [PMID 15967414, 16837613, 17954979, 19228890, 19849856, 20660033 and 2 more]; INHBA [PMID 19849856, 20660033]; LHB [PMID 15525572, 15967414, 16303614, 16522735, 17379658, 17760987 and 8 more]; SCARB1 [PMID 14625131, 17533223, 21291703]; SRD5A1 [PMID 19849856, 23183084, 25463305]; TGFB1 [PMID 18635743, 19849856].
LEPR changes the state of ABCG5 [PMID 17055487, 19849856]; ABCG8 [PMID 17055487, 19849856]; AHR [PMID 10478797, 19849856]; APOA1 [PMID 14625131]; AR [PMID 12676605, 17021048, 17804755, 19849856, 20438827]; BID [PMID 14625131, 19849856, 20972769, 22615136, 23482746]; CASP3 [PMID 19849856, 23482746]; CDK2 [PMID 18850315, 19849856]; CDKN1A [PMID 18850315, 19849856]; CDKN1B [PMID 18850315, 19849856]; CHRNA4 [PMID 11517245, 19849856]; CHRNB2 [PMID 11517245, 19849856]; CRH [PMID 19849856, 20702571]; CRHR1 [PMID 19849856, 20702571]; CYP17A1 [PMID 14522586, 19849856]; CYP2C9 [PMID 19849856, 21768169]; EDN1 [PMID 19849856, 21795739]; ESR2 [PMID 19849856, 19913605]; FOXO1 [PMID 19849856, 21768169]; G6PC1 [PMID 19849856, 21768169]; GH1 [PMID 15772906, 19849856]; GNRH1 [PMID 10566683, 19849856]; HNF4A [PMID 19849856, 21768169]; HSD17B10 [PMID 19849856, 25526675]; IGF1 [PMID 15809018, 19849856].
LEPR changes the state of IGFBP1 [PMID 19849856, 20085912, 26604029]; IGFBP2 [PMID 15809018, 19849856]; IGFBP3 [PMID 15809018, 19849856]; IL11 [PMID 19849856, 20074812]; IL12A [PMID 19849856, 20130130]; IL12B [PMID 19849856, 20130130]; IL6 [PMID 16134523, 17000234, 19849856, 22546503]; INHBA [PMID 17636213, 19849856]; LDLR [PMID 6322751, 10395027, 14625131]; LEP [PMID 16048798, 19849856]; MMP3 [PMID 16009159, 19849856]; MMP7 [PMID 16009159, 19849856]; NCOA1 [PMID 19849856, 21768169]; NOX1 [PMID 14625131, 20832062]; NR1I2 [PMID 14613717, 16054614, 19849856, 21291553]; NR1I3 [PMID 19849856, 21768169]; NR3C1 [PMID 16507850, 17509631, 18060946, 19849856]; ORM1 [PMID 8946472, 16901474, 19849856]; ORM2 [PMID 8946472, 19849856]; PCK1 [PMID 19849856, 21768169]; PGR [PMID 1544902, 4375319, 7414049, 14579009, 14667981, 15189034 and 9 more]; PRL [PMID 19849856, 20074812, 26604029, 32004626]; PTK2 [PMID 19849856, 21933904, 23482746]; SHBG [PMID 19849856, 25349334]; TGFB1 [PMID 16403803, 19849856].
LEPR changes the state of VEGFA [PMID 16888808, 19849856].
LEPR controls expression of STAR [PMID 19849856].
LEPR controls production of progesterone [PMID 19849856].
LEPR has its expression controlled by NOG [PMID 27188386]; PPARA [PMID 19710929].
LEPR is affected by 17beta-estradiol [PMID 14664709, 19167446]; 2,3,7,8-tetrachlorodibenzodioxine [PMID 15977195, 20106945, 22298810, 26377647, 28922406, 34747641]; 5-aza-2'-deoxycytidine [PMID 22560341]; Arsenic [PMID 25304211]; CGP 52608 [PMID 28238834]; Delta(9)-tetrahydrocannabinol [PMID 29691375]; Enterolactone [PMID 19167446]; Glyphosate [PMID 31295307]; Mercury [PMID 16823088]; N(alpha)-methyl-L-tryptophan [PMID 31054353]; acrolein [PMID 32699268, 32845096]; aflatoxin B1 [PMID 23630614, 25378103, 27153756, 33354967]; alpha-pinene [PMID 32699268]; aristolochic acid A [PMID 33212167]; benzo[a]pyrene [PMID 19770486, 21839799, 22316170, 27901495]; bisphenol A [PMID 22343039, 30003164, 30951980, 31601247, 31658598, 32297422]; butanal [PMID 26079696]; cisplatin [PMID 27392435]; coumestrol [PMID 19167446]; cyclosporin A [PMID 27989131]; cytarabine [PMID 21198554]; dicrotophos [PMID 28302478]; dioxygen [PMID 26516004]; dorsomorphin [PMID 27188386]; doxorubicin [PMID 29803840].
LEPR is affected by gefitinib [PMID 16685379]; genistein [PMID 26865667]; ketamine [PMID 36907275]; methylmercury chloride [PMID 23179753, 28001369]; nickel atom [PMID 24768652]; ozone [PMID 32699268, 32845096]; pentanal [PMID 26079696]; perfluorooctanoic acid [PMID 17681415, 36326898]; phenylmercury acetate [PMID 26272509, 27188386]; pirinixic acid [PMID 19710929]; quercetin [PMID 22230496]; silicon dioxide [PMID 25895662]; trichostatin A [PMID 22560341, 24935251]; valproic acid [PMID 23179753, 24935251, 25064622, 25192806, 25979313]; volatile organic compound [PMID 32699268].
LEPR is in a complex with RORA.